L-seryl-[protein] + NAD(+) = O-(ADP-D-ribosyl)-L-seryl-[protein] + nicotinamide + H(+)
Rhea reaction RHEA:58232

Left side:
- L-seryl-[protein]: GENERIC:9863; reactive part L-serine residue (CHEBI:29999)
- NAD(+) [NAD(1−)]: CHEBI:57540; formula C21H26N7O14P2, charge -1; SMILES NC(=O)c1ccc[n+]([C@@H]2O[C@H](COP(=O)([O-])OP(=O)([O-])OC[C@H]3O[C@@H](n4cnc5c(N)ncnc54)[C@H](O)[C@@H]3O)[C@@H](O)[C@H]2O)c1
Right side:
- O-(ADP-D-ribosyl)-L-seryl-[protein]: GENERIC:15091; reactive part O-(ADP-D-ribosyl)-L-serine residue (CHEBI:142556)
- nicotinamide: CHEBI:17154; formula C6H6N2O, charge 0; SMILES NC(=O)c1cccnc1
- H(+) [hydron]: CHEBI:15378; formula H, charge 1; SMILES [H+]
Reaction SMILES (left to right): *N[C@@H](CO)C(*)=O.NC(=O)C1=CC=C[N+]([C@@H]2O[C@H](COP(=O)([O-])OP(=O)([O-])OC[C@H]3O[C@@H](N4C=NC5=C4N=CN=C5N)[C@H](O)[C@@H]3O)[C@@H](O)[C@H]2O)=C1>>*N[C@@H](COC1O[C@H](COP(=O)([O-])OP(=O)([O-])OC[C@H]2O[C@@H](N3C=NC4=C3N=CN=C4N)[C@H](O)[C@@H]2O)[C@@H](O)[C@H]1O)C(*)=O.NC(=O)C1=CC=CN=C1.[H+]
Status: approved, chemically balanced.
Gene Ontology function: GO:0140805 NAD+-protein-serine ADP-ribosyltransferase activity

Enzymes curated in Swiss-Prot (13 proteins, 11 organisms):
- Drosophila melanogaster (Fruit fly): Parp1, Poly [ADP-ribose] polymerase 1 (P35875; physiological direction left-to-right; experimental; PMID:37268618)
- Homo sapiens (Human): PARP1, Poly [ADP-ribose] polymerase 1 (P09874; physiological direction left-to-right; experimental; PMID:27067600, PMID:27256882, PMID:32028527, PMID:33186521, PMID:33683197, PMID:34210965, PMID:34625544, PMID:29954836); PARP2, Poly [ADP-ribose] polymerase 2 (Q9UGN5; physiological direction left-to-right; experimental; PMID:32028527, PMID:32939087, PMID:34108479, PMID:28190768)
- Bos taurus (Bovine): PARP1, Poly [ADP-ribose] polymerase 1 (P18493; physiological direction left-to-right; by similarity)
- Cricetulus griseus (Chinese hamster) (Cricetulus barabensis griseus): PARP1, Poly [ADP-ribose] polymerase 1 (Q9R152; physiological direction left-to-right; by similarity)
- Danio rerio (Zebrafish) (Brachydanio rerio): parp1, Poly [ADP-ribose] polymerase 1 (Q5RHR0; physiological direction left-to-right; by similarity)
- Gallus gallus (Chicken): PARP1, Poly [ADP-ribose] polymerase 1 (P26446; physiological direction left-to-right; by similarity)
- Mus musculus (Mouse): Parp2, Poly [ADP-ribose] polymerase 2 (O88554; by similarity); Parp1, Poly [ADP-ribose] polymerase 1 (P11103; physiological direction left-to-right; by similarity)
- Oncorhynchus masou (Cherry salmon) (Masu salmon): parp1, Poly [ADP-ribose] polymerase 1 (Q08824; physiological direction left-to-right; by similarity)
- Rattus norvegicus (Rat): Parp1, Poly [ADP-ribose] polymerase 1 (P27008; physiological direction left-to-right; by similarity)
- Sarcophaga peregrina (Flesh fly) (Boettcherisca peregrina): Poly [ADP-ribose] polymerase 1 (Q11208; physiological direction left-to-right; by similarity)
- Xenopus laevis (African clawed frog): parp1, Poly [ADP-ribose] polymerase 1 (P31669; physiological direction left-to-right; by similarity)

Literature: PMID:27067600
